# Beryllium Disease
Organism: Homo sapiens
Source: DisGeNet, disease

Members (10):
1. ACE, BTNL2, CD28, GCLM, HLA-DPB1, HLA-DRB1, IL2RA, IL6, TGFB1, TNF